Type: synthetic organic, approved drug

Targets:
5-HT1A receptor [HTR1A] (antagonist; pKi 7.0; human; PMID 11750183)
5-HT1A receptor [Htr1a] (antagonist; pKi 6.8; rat; PMID 8997630)
5-HT6 receptor [Htr6] (antagonist; pKi 7.4; rat; PMID 8997630)
5-HT6 receptor [HTR6] (antagonist; pKi 7.2; human; PMID 11750183)
5-HT7 receptor [HTR7] (antagonist; pKi 7.0; human; PMID 11750183)
5-HT7 receptor [Htr7] (antagonist; pKi 7.7; rat; PMID 8997630)
D2 receptor [Drd2] (antagonist; pIC50 7.0; rat; PMID 7707315)

Ligand: iloperidone